MNXR134855: 2-methylbutanoyl-CoA:[acyl-carrier-protein] transferase

Reaction: (2S)-2-methylbutanoyl-CoA (MNXM1364163) + ACP (MNXM740696) = CoA (MNXM727276) + 2-methylbutyryl-ACP (MNXM9860)
Not balanced or not checked.
Compounds:
- (2S)-2-methylbutanoyl-CoA (MNXM1364163; chebi:88166), C26H40N7O17P3S, charge -4, SMILES CC[C@H](C)C(=O)SCCNC(=O)CCNC(=O)[C@H](O)C(C)(C)COP(=O)([O-])OP(=O)([O-])OC[C@H]1O[C@@H](N2C=NC3=C2N=CN=C3N)[C@H](O)[C@@H]1OP(=O)([O-])[O-]
- ACP (MNXM740696; seedM:cpd11493)
- CoA (MNXM727276; chebi:57287), C21H32N7O16P3S, charge -4, SMILES CC(C)(COP(=O)([O-])OP(=O)([O-])OC[C@H]1O[C@@H](N2C=NC3=C2N=CN=C3N)[C@H](O)[C@@H]1OP(=O)([O-])[O-])[C@@H](O)C(=O)NCCC(=O)NCCS
- 2-methylbutyryl-ACP (MNXM9860; seedM:cpd11495)
EC numbers: 2.3.1.0

The same reaction in each source database:
- ModelSEED rxn05358 (2-methylbutanoyl-CoA:[acyl-carrier-protein] transferase; rbs_51): 2-Methylbutyryl-CoA + ACP = CoA + H+ + 2-methylbutyryl-ACP
